11 reactions in ModelSEED biochemistry, ordered through shared intermediates.

1. rxn25062 | RXN-8677.c | O2 + 2 H+ + 2 Coniferol => 2 H2O + (+)-Pinoresinol | EC 1.10.3.-
2. rxn25063 | (+)-pinoresinol reductase | NADP + (+)-lariciresinol <=> NADPH + H+ + (+)-Pinoresinol | EC 1.23.1.-, 1.23.1.1
3. rxn25064 | (+)-lariciresinol lyase | NADPH + H+ + (+)-lariciresinol <=> NADP + Secoisolariciresinol | EC 1.23.1.2, 4.2.99.-; dG'0 -9.2 +/- 0.8 kcal/mol (eQuilibrator)
4. rxn25065 | RXN-8680.c | NAD + Secoisolariciresinol <=> NADH + H+ + (-)-lactol | EC 1.1.1.-; dG'0 7.7 +/- 0.6 kcal/mol (eQuilibrator)
5. rxn25066 | RXN-8681.c | NAD + (-)-lactol <=> NADH + H+ + Matairesinol | EC 1.1.1.-; dG'0 -2.2 +/- 0.5 kcal/mol (eQuilibrator)
6. rxn42531 | unnamed reaction | H2O2 + 2 Coniferol => 2 H2O + 2 coniferyl alcohol radical
7. rxn42223 | unnamed reaction | 2 coniferyl alcohol radical <=> Pinoresinol
8. rxn25068 | RXN-8683.c | NADPH + H+ + Pinoresinol <=> NADP + Lariciresinol | EC 1.23.1.3, 1.3.1.-
9. rxn25069 | RXN-8684.c | NADPH + H+ + Lariciresinol <=> NADP + (+)-secoisolariciresinol | EC 1.23.1.4, 1.3.1.-; dG'0 -9.2 +/- 0.8 kcal/mol (eQuilibrator)
10. rxn44807 | unnamed reaction | O2 + 4 Coniferol => 2 H2O + 4 coniferyl alcohol radical
11. rxn45191 | unnamed reaction | 2 coniferyl alcohol radical <=> (+)-Pinoresinol

The MetaCyc pathway above is matairesinol biosynthesis.
Classes: Lignan Biosynthesis; Phenylpropanoid Derivative Biosynthesis; Secondary Metabolite Biosynthesis